SMNDC1: pathway-derived functional interactions
Reactome functional interaction network. Organism: Homo sapiens.

SMNDC1 acts on [catalysis, same complex, shared input] ACIN1, AQR, BCAS2, BUD13, BUD31, C9ORF78, CACTIN, CASC3, CCDC12, CDC5L, CRNKL1, CTNNBL1, CWC15, CWC22, CWC25, CWC27, CWF19L2, DDX41, DHX16, DHX35, DHX38, DHX8, EIF4A3, FAM32A, FAM50A, GCFC2, GPATCH1, GPKOW, HSPA8, ISY1, LENG1, MAGOH, MAGOHB, MFAP1, NKAP, NSRP1, PLRG1, PNN, PPIE, PPIG, PPIL1, PPIL2, PPIL3, PPIL4, PPWD1, PRCC, PRKRIP1, PRPF18, PRPF19, PRPF38A, RBM22, RBM8A, RBMX2, RNF113A, RNPS1, SAP18, SDE2, SLU7, SNIP1, SNW1, STEEP1, SYF2, TFIP11, UBL5, UPF3B, WBP4, WDR70, XAB2, YJU2, ZMAT2, ZNF830.
SMNDC1 acts on and is acted on by [catalysis, same complex, shared input] DHX15, PQBP1, WBP11.
SMNDC1 is acted on by [catalysis, same complex, shared input] DDX5, DHX9, FUS, GTF2F1, GTF2F2, HNRNPA1, HNRNPA2B1, HNRNPA3, HNRNPC, HNRNPD, HNRNPF, HNRNPH1, HNRNPH2, HNRNPK, HNRNPL, HNRNPM, HNRNPR, HNRNPU, HTATSF1, NCBP1, NCBP2, PCBP1, PCBP2, POLR2A, POLR2B, POLR2C, POLR2D, POLR2E, POLR2F, POLR2G, POLR2H, POLR2I, POLR2J, POLR2K, POLR2L, PRPF40A, PTBP1, RBM10, RBM25, RBM39, RBMX, SNRNP70, SNRPA, SNRPB, SNRPC, SNRPD1, SNRPD2, SNRPD3, SNRPE, SNRPF, SNRPG, SRRM2, SRRT, SRSF1, SRSF10, SRSF11, SRSF12, SRSF2, SRSF3, SRSF4, SRSF5, SRSF6, SRSF7, SRSF8, SRSF9, SUGP1, TRA2B, U2AF1, U2AF1L4, U2AF2, YBX1.
SMNDC1 is acted on by [catalysis, shared input] LUC7L3, RBM7, SF1.
SMNDC1 is acted on by [expression control] RAD21.
SMNDC1 is functionally linked, without direction, to [same complex, shared input] ALYREF, CCAR1, CDC40, DDX23, DDX39B, DNAJC8, EFTUD2, IK, LSM2, LSM3, LSM4, LSM5, LSM6, LSM7, LSM8, MTREX, PPIH, PPP1R8, PRP4K, PRPF3, PRPF31, PRPF4, PRPF6, PRPF8, RBM42, RBM5, SART1, SMU1, SNRNP200, SNRNP27, SNRNP40, SNU13, SRRM1, TCERG1, TXNL4A, USP39.
SMNDC1 is functionally linked, without direction, to [same complex] CD2BP2, CHERP, CLP1, CPSF1, CPSF2, CPSF3, CPSF4, CPSF6, CPSF7, CSTF1, CSTF2, CSTF2T, CSTF3, DDX42, DDX46, ELAVL1, ELAVL2, FIP1L1, HNRNPA0, HNRNPUL1, NUDT21, PABPN1, PAPOLA, PCF11, PHF5A, PUF60, RBM17, SF3A1, SF3A2, SF3A3, SF3B1, SF3B2, SF3B3, SF3B4, SF3B5, SF3B6, SNRPA1, SNRPB2, SNRPN, SYMPK, U2SURP, WDR33.